RPL26: pathway-derived functional interactions
Reactome functional interaction network. Organism: Homo sapiens.

- RPL26 acts on [catalysis, same complex, shared input] EEF1A1.
- RPL26 acts on [catalysis] EIF2S1, EIF2S2, EIF2S3.
- RPL26 acts on and is acted on by [catalysis, same complex, shared input] FAU, RPL10, RPL10A, RPL11, RPL12, RPL13, RPL13A, RPL14, RPL15, RPL17, RPL18, RPL18A, RPL19, RPL21, RPL22, RPL23, RPL23A, RPL24, RPL27, RPL27A, RPL28, RPL29, RPL3, RPL30, RPL31, RPL32, RPL34, RPL35, RPL35A, RPL36, RPL36A, RPL37, RPL37A, RPL38, RPL39, RPL4, RPL41, RPL5, RPL6, RPL7, RPL7A, RPL8, RPL9, RPLP0, RPLP1, RPLP2, RPS10, RPS11, RPS12, RPS13, RPS14, RPS15, RPS15A, RPS16, RPS17, RPS18, RPS19, RPS2, RPS20, RPS21, RPS23, RPS24, RPS25, RPS26, RPS27, RPS27A, RPS28, RPS29, RPS3, RPS3A, RPS4X, RPS4Y1, RPS5, RPS6, RPS7, RPS8, RPS9, RPSA, UBA52.
- RPL26 is acted on by [activation] DNAJC3, GRSF1.
- RPL26 is acted on by [catalysis, same complex, shared input] SECISBP2.
- RPL26 is acted on by [catalysis] SEC11A, SEC11C, SPCS1, SPCS2, SPCS3.
- RPL26 is acted on by [expression control] TAF1.
- RPL26 is functionally linked, without direction, to [same complex, shared input] CASC3, DDOST, EEFSEC, EIF4A3, EIF4G1, EIF5B, ETF1, GSPT1, GSPT2, IMPACT, MAGOH, MAGOHB, NCBP1, NCBP2, PABPC1, PPP2CA, PPP2R1A, PPP2R2A, RBM8A, RNPS1, RPN1, RPN2, SEC61B, SEC61G, SMG1, SMG5, SMG6, SMG7, SMG8, SMG9, SRP14, SRP19, SRP54, SRP68, SRP72, SRP9, SRPRA, SRPRB, SSR1, SSR2, SSR3, SSR4, TRAM1, UPF1, UPF2, UPF3A, UPF3B.
- RPL26 is functionally linked, without direction, to [same complex] EIF2AK4, GCN1.
- RPL26 is functionally linked, without direction, to [shared input] DCP1A, EEF2, EIF1AX, PNRC2.